CYP1A2 (cytochrome P450, family 1, subfamily A, polypeptide 2)
Signalling relations curated in SPIKE. Organism: Homo sapiens.

Upstream: NFIA regulates (effect not stated) CYP1A2 by transcription regulation [Narvaez 2005, PMID 15849719]